Tshz1 (MGI:MGI:1346031)
GO-CAM causal activity model. Organism: Mus musculus.

Annotated activities:
- Tshz1 acts causally upstream of or within anterior/posterior pattern specification (occurs in cervical vertebra) [mutant phenotype: PMID 17586487]
- Tshz1 acts causally upstream of or within soft palate development (results in development of palatal shelf) [mutant phenotype: PMID 17586487]
- Tshz1 acts causally upstream of or within anterior/posterior pattern specification (occurs in thoracic vertebra) [mutant phenotype: PMID 17586487]
- Tshz1 acts causally upstream of or within middle ear morphogenesis [mutant phenotype: PMID 17586487]